Curated chemical-gene interactions, Comparative Toxicogenomics Database
Organism: Anas platyrhynchos

The compound results in increased phosphorylation of protein:
- FRMD4B (PMID 2147426)

Interactions in context:
- N-(2-aminoethyl)-5-isoquinolinesulfonamide inhibits the reaction [the compound results in increased phosphorylation of FRMD4B protein] (PMID 2147426)
- staurosporine aglycone inhibits the reaction [the compound results in increased phosphorylation of FRMD4B protein] (PMID 2147426)

Effects on cell and tissue processes:
- the compound results in increased cellular response to xenobiotic stimulus, in Erythrocytes, Cell Membrane (PMID 2147426)
- [the compound results in increased cellular response to xenobiotic stimulus] which results in increased activity of Bumetanide, in Erythrocytes, Cell Membrane (PMID 2147426)
- staurosporine aglycone inhibits the reaction [the compound results in increased cellular response to xenobiotic stimulus], in Erythrocytes, Cell Membrane (PMID 2147426)
- staurosporine aglycone inhibits the reaction [[the compound results in increased cellular response to xenobiotic stimulus] which results in increased activity of Bumetanide], in Erythrocytes, Cell Membrane (PMID 2147426)
- the compound results in increased positive regulation of ion transmembrane transporter activity, in Erythrocytes (PMID 2147426)
- [the compound results in increased positive regulation of ion transmembrane transporter activity] which results in increased uptake of Rubidium, in Erythrocytes (PMID 2147426)
- N-(2-aminoethyl)-5-isoquinolinesulfonamide inhibits the reaction [the compound results in increased positive regulation of ion transmembrane transporter activity], in Erythrocytes (PMID 2147426)
- N-(2-aminoethyl)-5-isoquinolinesulfonamide inhibits the reaction [[the compound results in increased positive regulation of ion transmembrane transporter activity] which results in increased uptake of Rubidium], in Erythrocytes (PMID 2147426)
- staurosporine aglycone inhibits the reaction [the compound results in increased positive regulation of ion transmembrane transporter activity], in Erythrocytes (PMID 2147426)
- staurosporine aglycone inhibits the reaction [[the compound results in increased positive regulation of ion transmembrane transporter activity] which results in increased uptake of Rubidium], in Erythrocytes (PMID 2147426)

Compound: 8-((4-chlorophenyl)thio)cyclic-3',5'-AMP (MeSH C015929)
